# CLK2
Organism: Homo sapiens
Identifier: P49760
Protein name: Dual specificity protein kinase CLK2

Regulation collected from pathway and interaction resources:
1. CLK2 (Dual specificity protein kinase CLK2) activates CLK2 [BioGRID, HINT, HPRD, HuRI, IntAct, SIGNOR, dbPTM, iPTMnet; PMID 10480872, 29985556, 9852100, 25416956, 32296183, 20682768, 18669648, 18691976, 19369195]
2. AKT1 (RAC-alpha serine/threonine-protein kinase) activates CLK2 [PhosphoSite, SIGNOR, dbPTM, iPTMnet; PMID 20682768]
3. Signalling regulators without a cited paper, each acts on CLK2: AKT2 [iPTMnet]
4. Small molecules without a cited paper, each acts on CLK2: 25141092, 5330286 [CancerDrugsDB]
5. Phosphorylation at Ser34 by AKT1 [PhosphoSite, SIGNOR, dbPTM; PMID 20682768]
6. Phosphorylation at Thr127 by AKT1 [PhosphoSite, SIGNOR, dbPTM; PMID 20682768]
7. Phosphorylation at Ser142 by CLK2 [SIGNOR; PMID 20682768]
8. Binding partners, no direction known: CLASRP [HINT, HuRI, IntAct; PMID 33961781, 32296183]; CLK1 [HINT, HuRI; PMID 33961781, 34133714]; ECE1 [HuRI, IntAct; PMID 25416956, 32296183]; FAAP24+FANCM [SPIKE; PMID 18995830, 20064461]; KLHL2 [HuRI, IntAct; PMID 25416956, 32296183]; LNX1 [HuRI, IntAct; PMID 25416956, 29892012, 31515488, 32296183]; LUZP4 [HuRI, IntAct; PMID 25416956, 32296183]; RBM39 [HuRI, IntAct; PMID 25416956, 32296183]; RSRP1 [HINT, HuRI, IntAct; PMID 33961781, 25416956, 31515488, 32296183]; SNIP1 [HINT, HuRI, IntAct; PMID 32707033, 33961781, 21516116, 25416956, 32296183]; SNRNP70 [HINT, HuRI, InnateDB, IntAct, Lit-BM-17; PMID 33961781, 21988832, 32296183]; SRRM1 [HINT, IntAct; PMID 26871637, 25416956]; SRSF3 [HINT, HuRI, IntAct; PMID 33961781, 32296183]; TRIM27 [HINT, IntAct; PMID 32707033, 25416956]; YTHDC1 [HINT, HuRI, IntAct; PMID 33961781, 25416956, 32296183]; ZNF398 [HuRI, IntAct; PMID 25416956, 32296183]; ZRSR2 [HINT, HuRI, IntAct; PMID 34133714, 25416956, 32296183]

Intercellular roles and location: intracellular, receptor, transmembrane